MNXR119482: reaction in the MetaNetX namespace

Reaction: 2-oxoglutarate (MNXM1368744) + fusicocca-2,10(14)-diene-8beta,16-diol (MNXM147108) + O2 (MNXM735438) = CO2 (MNXM13) + 8beta-hydroxyfusicocca-1,10(14)-diene-16-al (MNXM147886) + succinate (MNXM25) + H2O (WATER)
Mass and charge balanced.
Compounds:
- 2-oxoglutarate (MNXM1368744; chebi:16810), C5H4O5, charge -2, SMILES O=C([O-])CCC(=O)C(=O)[O-]
- fusicocca-2,10(14)-diene-8beta,16-diol (MNXM147108; metacycM:CPD-16827), C20H32O2, charge 0, SMILES CC(C)C1=C2CC(O)[C@H](C)[C@@H]3CCC(CO)=C3C[C@@]2(C)CC1
- O2 (MNXM735438; chebi:15379), O2, charge 0, SMILES O=O
- CO2 (MNXM13; chebi:16526), CO2, charge 0, SMILES O=C=O
- 8beta-hydroxyfusicocca-1,10(14)-diene-16-al (MNXM147886; metacycM:CPD-16837), C20H30O2, charge 0, SMILES CC(C)C1=C2CC(O)[C@H](C)[C@@H]3CCC(C=O)/C3=C/[C@@]2(C)CC1
- succinate (MNXM25; chebi:30031), C4H4O4, charge -2, SMILES O=C([O-])CCC(=O)[O-]
- H2O (WATER; mnx:WATER), H2O, charge 0, SMILES [H]O[H]
EC numbers: 1.14.20

The same reaction in each source database:
- MetaCyc RXN-15600: fusicocca-2,10(14)-diene-8beta,16-diol + 2-oxoglutarate + dioxygen => 8beta-hydroxyfusicocca-1,10(14)-diene-16-al + succinate + CO2 + H2O
- ModelSEED rxn45567: O2 + 2-Oxoglutarate + fusicocca-2,10(14)-diene-8beta,16-diol = H2O + CO2 + Succinate + 8beta-hydroxyfusicocca-1,10(14)-diene-16-al
